Pathway figure: Discovery of IDO1 inhibitors: from bench to bedside
Paper: Discovery of IDO1 inhibitors: from bench to bedside. George C. Prendergast, et al. Cancer Res. 2017 Dec 15;77(24):6795-6811. PMC6021761, F3
Text mining of the figure suggests these Homo sapiens genes: IDO2, IDO1, KMO, AHR, KYNU
Text mining of the figure suggests these Mus musculus genes: tp, Ido2, Ido1, Kmo, Ahr, Kynu, Mtor

Caption: Tryptophan (Trp) catabolism proceeds through one of two pathways in mammals, leading to production of nicotinamide adenine dinucleotide or serotonin. The kynurenine pathway accounts for ~95% and the serotonin pathway for 5% of tryptophan catabolism ❶, with possible implications on affect and quality of life in cancer patients where the kynurenine pathway is driven by IDO/TDO dysregulation. Epacadostat is >100-fold selective for IDO1 against TDO and represents a highly specific agent with competitive inhibitory kinetics for tryptophan binding. Navoximod is ~20-fold selective for IDO1 against TDO and exhibits non-competitive inhibitory kinetics for tryptophan binding. BMS-986205 is an irreversible inhibitor of IDO1 that is highly specific for that enzyme. None of these agents inhibit IDO2 appreciably. Indoximod is not a direct enzyme inhibitor and its action is complex; it has been reported to indirectly inhibit IDO2 and/or IDO1 in some settings. Its primary mechanism of action appear to be downstream, in its high potency as a tryptophan mimetic interpreted by mTORC1 as L-tryptophan under conditions of high tryptophan catabolism and autophagy due to tryptophan deprivation by any catabolic enzyme. The targeted enzyme inhibitors affect both catabolic effector signaling pathways ❷. Kynurenine functions as a native ligand for the pro-inflammatory receptor AHR, which activates downstream gene expression ❸. Tryptophan deprivation triggers starvation-induced signals mediated by upregulation of the general stress kinase GCN2 and downregulation of the mTORC1 complex (which monitors amino acid pools for growth versus autophagy decisions, which are critical for T cell function) ❹.
